UDP-N-acetyl-β-L-fucosamine biosynthesis

Source: MetaCyc pathway diagram

Processes:
1. UDP-N-acetyl-α-D-glucosamine => H2O + UDP-2-acetamido-2,6-dideoxy-β-L-arabino-hex-4-ulose
   catalysed by: WbjB; WbvB; PseB (needs or is activated by NADP+) (inhibited by UDP-α-D-galactose); PseB
2. UDP-2-acetamido-2,6-dideoxy-β-L-arabino-hex-4-ulose => UDP-2-acetamido-2,6-dideoxy-β-L-lyxo-4-hexulose
   catalysed by: WbjC; WbvR
3. H+ + UDP-2-acetamido-2,6-dideoxy-β-L-lyxo-4-hexulose + NAD(P)H => UDP-N-acetyl-β-L-pneumosamine + NAD(P)+
   catalysed by: WbjC
4. UDP-N-acetyl-β-L-pneumosamine => UDP-N-acetyl-β-L-fucosamine
   catalysed by: WbjD

Identifier: PWY-7330
